An enzyme

The enzyme described above: Deleted entry
EC 1.7.1.8
Class: Oxidoreductases > Acting on other nitrogenous compounds as donors > With NAD+ or NADP+ as acceptor

[Comment]
Deleted entry: withdrawn in the light of further information on the acceptor

[History]
EC 1.7.1.8 created 2002, deleted 2002
